Relations of Homo sapiens GSTM5 in HumanCyc, through Pathway Commons
These relations were computed from reaction records, so a cited paper may support only one of the underlying steps.

GSTM5 catalyses a step that follows the step catalysed by ESD [PMID 4436331]; ETHE1 [PMID 19136963, 23144459]; GSR [PMID 923580, 947404, 1569062, 4448168, 8182750, 8203914 and 20 more]; GSS [PMID 7646467, 8182750, 8203914, 8331657, 8431482, 9551553 and 17 more]; HAGH; N6AMT1 [PMID 21193388]; TRMT112 [PMID 21193388]; TST [PMID 25225291].
GSTM5 catalyses a step that precedes the step catalysed by CLCN6; SLC4A10; SLC4A8 [PMID 11133997].
GSTM5 controls consumption of 1-chloro-2,4-dinitrobenzene [PMID 8182750, 8203914, 8331657, 8431482, 9551553, 9839448 and 15 more].
GSTM5 controls production of S-(2,4-dinitrophenyl)glutathione(1-) [PMID 8182750, 8203914, 8331657, 8431482, 9551553, 9839448 and 15 more]; chloride.